Alpha-actinin
Organism: Homo sapiens
Source: UniProt family, family

Members (4):
- ACTN1, ACTN2, ACTN3, ACTN4